tripartite motif-containing protein 14
KEGG ortholog K12004
Symbol: TRIM14

Functional classification:
KEGG Orthology (KO) > Brite Hierarchies > Protein families: genetic information processing > Ubiquitin system
Ubiquitin system > Ubiquitin ligases (E3) > Single Ring-finger type E3 > TRIM/RBCC proteins

Genes in model organisms:
Homo sapiens (human): TRIM14
Mus musculus (house mouse): Trim14
Rattus norvegicus (rat): Trim14

References:
Hirose S et al. Pub, a novel PU.1 binding protein, regulates the transcriptional activity of PU.1. Biochem Biophys Res Commun 311:351-60 (2003) doi:10.1016/j.bbrc.2003.09.212
